adrenaline (Homo sapiens): relations recorded in Recon X
Pathway Commons derived these pairs by rule from the database's reactions. Any PMIDs belong to those reactions, and may not test the pair.

adrenaline is produced from N-methyl-4,6,7-trihydroxy-1,2,3,4-tetrahydroisoquinoline [PMID 8891913]; S-adenosyl-L-methionine; noradrenaline.
adrenaline is used to produce 3,4-dihydroxymandelaldehyde [PMID 8920635, 9653080, 15035803]; Adrenochrome; N(2)-[4-(indol-3-yl)butanoyl]-L-glutamine [PMID 7897657]; N-methyl-4,6,7-trihydroxy-1,2,3,4-tetrahydroisoquinoline [PMID 8891913]; S-adenosyl-L-homocysteine [PMID 7897657]; hydrogen peroxide [PMID 8920635, 9653080, 15035803]; methylammonium [PMID 8920635, 9653080, 15035803].
adrenaline reacts with S-adenosyl-L-methionine [PMID 7897657]; formaldehyde [PMID 8891913].